FXR acetylation is normally dynamically regulated by p300 and SIRT1 but constitutively elevated in metabolic disease states
FXR acetylation is normally dynamically regulated by p300 and SIRT1 but constitutively elevated in metabolic disease states. Jongsook Kim Kemper, et al. Cell Metab. ;10(5):392-404. PMC2785075, Fig. 7

A) In normal conditions, SIRT1 and FXR are associated with promoters of FXR target genes, such as the SHP gene. When FXR is activated by agonists, p300 is recruited and SIRT1 is dissociated, which results in increased acetylation of histone H3 and subsequently transcriptional activation. At the same time, the process for limiting the stimulated activity is initiated by acetylation of FXR by p300, which impairs FXR interaction with RXRα and DNA binding, resulting in dissociation of FXR from the promoter. SIRT1 deacetylates FXR, which decreases FXR acetylation levels. The deacetylated FXR is either degraded via the ubiquitin-proteasomal pathway or heterodimerizes with RXRα and re-binds to the target gene promoter with SIRT1, resulting in deacetylation of histones and low basal levels of gene expression. The activity of FXR is tightly balanced by the opposing actions of p300 and SIRT1 via FXR and histone acetylation. B) In contrast, in metabolic disease states, FXR acetylation levels are constitutively highly elevated, probably due to abnormally high p300 activity and low SIRT1 activity. Constitutively elevated acetylation of FXR inhibits FXR activity, at least in part, by inhibiting FXR interaction with RXRα and subsequently binding of FXR/RXR to the DNA. Deacetylation of the acetylated FXR may be required for its further activity in normal mice, but does not occur in the diseased mice because of low expression and activity of SIRT1.
